# ACVR1B+ACVR2A+CFC1
Organism: Homo sapiens

Ligands in cell-cell communication lists:
1. NODAL (Nodal homolog): listed by CellChatDB (via LIANA), CellChatDB v2, CellPhoneDB v5, LIANA consensus, OmniPath ligrecextra; NODAL signalling; secreted signaling; KEGG: hsa04350; Signaling by NODAL; ligand-receptor; PMID 17287255
2. GDF1 (Embryonic growth/differentiation factor 1): listed by CellChatDB (via LIANA), CellChatDB v2, LIANA consensus; NODAL signalling; secreted signaling; KEGG: hsa04350; PMID 17287255
3. GDF3 (Growth/differentiation factor 3): listed by CellChatDB (via LIANA), CellChatDB v2, LIANA consensus; NODAL signalling; secreted signaling; KEGG: hsa04350; PMID 17287255